GHRLOS (Homo sapiens): relations recorded in Comparative Toxicogenomics Database

GHRLOS is affected by 17beta-estradiol [PMID 31614463]; silicon dioxide [PMID 25895662]; sunitinib [PMID 31533062].